Two Y genes can replace the entire Y chromosome for assisted reproduction in the mouse.
GO-CAM causal activity model. Organism: Mus musculus.
Gene products: Eif2s3y, Sry

Activities:
1. activity of Eif2s3y [genetic interaction: PMID 24263135]
   is causally upstream of or within spermatogenesis [genetic interaction: PMID 24263135]
2. activity of Eif2s3y [genetic interaction: PMID 24263135]
   is causally upstream of or within positive regulation of male gonad development [genetic interaction: PMID 24263135]
3. activity of Sry [genetic interaction: PMID 24263135]
   is causally upstream of or within spermatogenesis [genetic interaction: PMID 24263135]
4. activity of Sry [genetic interaction: PMID 24263135]
   is causally upstream of or within positive regulation of male gonad development [genetic interaction: PMID 24263135]